Enzyme class EC 2.4.-.-: Transferases > Glycosyltransferases

Members:

- EC 2.4.1.-: Hexosyltransferases
- EC 2.4.2.-: Pentosyltransferases
- EC 2.4.3.-: Sialyltransferases
- EC 2.4.99.-: Transferring other glycosyl groups
